Organism: Mycobacteriaceae
Source: RegPrecise 3
Regulator type: Transcription factor
Regulation mode: repressor
Genomes: Mycobacterium tuberculosis H37Rv (3 genes); Mycobacterium sp. JLS (6 genes); Mycobacterium marinum M (3 genes); Mycobacterium smegmatis str. MC2 155 (4 genes); Mycobacterium flavescens PYR-GCK (5 genes); Mycobacterium vanbaalenii PYR-1 (1 genes); Mycobacterium abscessus ATCC 19977 (6 genes)
Most common sites: TATCGATGTATGTCGAAT, TTTCGATATATGTCAATA, TATTGATGTATGTCGAAT, CCTTGACATATATCAAAG, TTTTGATATAAGTCAAAC, CATTGATCAACGTCAATA

Regulated gene orthologs, most conserved first:
- arsR (Arsenic resistance transcriptional regulator ArsR, ArsR family): 6 of 7 genomes (Rv2642, Mjls_4906, MMAR_2056, MSMEG_1173, Mflv_3471, MAB_4862)
- arsB (Arsenite efflux membrane protein): 6 of 7 genomes (Rv2643, Mjls_4905, MMAR_2055, MSMEG_1172, Mflv_3469, MAB_4863)
- PF00903 (Glyoxalase/Bleomycin resistance protein/Dioxygenase superfamily): 5 of 7 genomes (Rv2641, MMAR_2057, Mflv_1653, Mvan_4826, MAB_2566)
- arsC (Arsenate reductase (EC 1.20.4.1)): 4 of 7 genomes (Mjls_1443, MSMEG_1171, Mflv_3468, MAB_4864)

Regulog: ArsR - Mycobacteriaceae
Biological process: Arsenic resistance
Effector: Arsenite; Arsenate
Regulator family: ArsR
